Organism: Arabidopsis thaliana
Source: AraCyc PMN 17

Reactions in order:
1. S-adenosyl-L-methionine + 5-amino-1-(5-phospho-β-D-ribosyl)imidazole => 4-amino-2-methyl-5-(phosphooxymethyl)pyrimidine + 5'-deoxyadenosine + L-methionine + formate + carbon monoxide + 3 H+ (EC 4.1.99.17)
   enzyme: 4-amino-2-methyl-5-hydroxymethylpyrimidine phosphate synthase, encoded by ThiC (AT2G29630); located in chloroplast, chloroplast stroma. Note: HMP-P synthase catalyzes the first step in one branch of the thiamine (vitamin B1) biosynthesis pathway in Arabidopsis. Plants lacking this enzyme die prematurely without exogenous thiamine supplementation [PMID 18332905, 18048325]. ThiC, the homolog from E.coli has been shown to perform this "remarkable rearrangement reaction" in vitro [PMID 15326535]. Under these conditions, ThiC can catalyze the conversion of 5-amino-1-(5-phospho-β-D-ribosyl)imidazole (AIR) to 4-amino-2-methyl-5-pyrimidinemethanol (HMP), but it is believed to produce 4-amino-2-methyl-5-(phosphooxymethyl)pyrimidine during thiamine biosynthesis in E.coli [PMID 15326535]. Full enzyme activity requires NADH, NADPH, and S-adenosyl-L-methionine (SAM). Despite the requirement for SAM, all of the carbon and nitrogen atoms in HMP appear to arise from AIR based on isotopic labeling studies, and SAM does not serve as a methyl donor or as as 5' deoxyadenosyl radical source [PMID 15326535]. The ability of HMP-P synthase from Arabidopsis to complement a thiC E.coli mutant suggests that it has the same biochemical function [PMID 18332905], but its activity and co-factor requirements have not been experimentally tested. HMP-P synthase is an Fe-S cluster protein that localizes to the stroma of the chloroplast [PMID 18048325]. There is evidence that the transcript level for this enzyme is reduced in the presence of thiamine pyrophosphate (TPP) through the operation of a riboswitch present in the 3' UTR of the ThiC mRNA. Binding of TPP appears to alter the RNA folding pattern, change the 3' processing pattern, and reduce ThiC transcript stability [PMID 17993623]. This ThiC 3' UTR regulatory region seems to be conserved across a number of plant species [PMID 17993623].
2. 4-amino-2-methyl-5-(phosphooxymethyl)pyrimidine + ATP => 4-amino-2-methyl-5-(diphosphooxymethyl)pyrimidine + ADP (EC 2.7.4.7)
   enzyme: 4-amino-2-methyl-5-hydroxymethylpyrimidine phosphate kinase, encoded by TH1 (AT1G22940); located in chloroplast; evidence: PMID 17174261, 15326535, 9700068, 10382260, 16826377, 16666289, 17696876. Note: The TH1 gene encodes a multifunctional, chloroplast-localized protein capable of catalyzing several sequential steps in thiamine (vitamin B1) biosynthesis [PMID 17174261]. First, it leads to the production of 4-amino-2-methyl-5-(diphosphooxymethyl)pyrimidine (HMP-PP) the pyrimidine heterocyclic subunit of thiamine. Then it catalyzes the condensation of HMP-PP and 4-methyl-5-(2-phosphooxyethyl)thiazole (HET-P) to form thiamine phosphate (TMP) [PMID 17174261, 16666289]. TH1 can also phosphorylate 4-amino-2-methyl-5-pyrimidinemethanol (HMP), to generate HMP-P [PMID 17174261], but the biological relevance of this reaction remains unknown because the THIC enzyme can produce HMP-P directly from the 5-amino-1-(5-phospho-β-D-ribosyl)imidazole (AIR) precursor [PMID 15326535]. th1 mutants are thiamine auxotrophs that remain incapable of producing TMP even when supplied with exogenous HMP-PP or HET-P [PMID 16666289, 17174261]. Because vitamin B1 is a required cofactor for many enzymes involved in primary metabolism, TH1, a single copy enzyme, is essential for viability. TH1 in Arabidopsis and other plants [PMID 9700068] differs from related biosynthetic enzymes in E.coli and yeast. Three different proteins provide the comparable kinase (PdxK, ThiD) and pyrophosphorylase (ThiE) activities in E.coli (rev. in [PMID 10382260]). Meanwhile, S. cerevisiae has a bifunctional enzyme, but, instead of combining an N-terminal HMP-P kinase and with a C-terminal TMPPase activity like TH1 [PMID 9700068], the yeast enzyme (Thi6) brings together an N-terminal TMPPase activity with a C-terminal HET kinase activity (rev in [PMID 16826377]). TMPPase activity was first associated with a ~100 kD peak isolated purified from Arabidopsis extracts using gel filtration [PMID 16666289], but the predicted molecular weight of the TH1 monomer is ~56 kD. Studies on the Zea mays homolog thi3 suggest that it may exist as a dimer [PMID 17696876]. Further experiments will be needed to determine whether TH1 is enzymatically active as a monomer or part of a complex.

Genes (2): THIC, TH1

Pathway name: 4-amino-2-methyl-5-diphosphomethylpyrimidine biosynthesis I

Identifier: PWY-6890
Pathway class: 4-amino-2-methyl-5-diphosphomethylpyrimidine biosynthesis
Part of: superpathway of thiamine pyrophosphate biosynthesis III (eukaryotes)
Linked pathways: 4-amino-2-methyl-5-(diphosphooxymethyl)pyrimidine -> thiamine pyrophosphate biosynthesis IV (eukaryotes); 5-amino-1-(5-phospho-β-D-ribosyl)imidazole -> 5-Aminoimidazole Ribonucleotide Biosynthesis
References: PMID 17174261, 15326535, 18953358, 20886485, 14973012

Summary:
Supporting evidence for this pathway in Arabidopsis thaliana col: This pathway is on the list of Common Viridiplantae Pathways (CVP) generated for the COMET project, which includes pathways that are thought to be present in all or most Viridiplantae species including algae. All UPP pathways are automatically imported into databases regardless of Pathologic predictions. Summary from MetaCyc: General Background Thiamin diphosphate, also known as vitamin B1, is known to play a fundamental role in energy metabolism. It is an essential cofactor for a variety of enzymes such as transketolase, pyruvate dehydrogenase, pyruvate decarboxylase, and α-ketoglutarate dehydrogenase [PMID 15326535]. Its discovery followed from the original early research on the anti-beriberi factor found in rice bran. Beriberi, a neurological disease, was particularly prevalent in Asia, where the refining of rice resulted in the removal of the thiamin-containing husk. Thiamine is synthesized de novo by microorganisms, plants and some lower eukaryotes (e.g. Plasmodium), but not by higher eukaryotes, which must obtain it through their diet. Thiamin biosynthesis is composed of the separate formation of the pyrimidine and thiazole moieties, which are subsequently coupled to form thiamine phosphate (see for example thiamine diphosphate biosynthesis II (Bacillus)). About This Pathway This pathway describes the synthesis of the pyrimidine moiety of thiamine. Starting with 5-amino-1-(5-phospho-β-D-ribosyl)imidazole, an intermdiate in purine biosynthesis, two enzymatic steps, catalyzed by ThiC and ThiD, produce 4-amino-2-methyl-5-(diphosphooxymethyl)pyrimidine. The first reaction is one of the most complicated rearrangement reactions known. The ThiC enzyme belongs to the radical SAM family, all members of which utilize S-adenosyl-L-methionine (SAM) to generate an 5'-deoxyadenosyl radical that in turn serves as an oxidant for a wide variety of enzymatic reactions [PMID 18953358]. The first stage of catalysis is the reduction of SAM to produce L-methionine and a 5-deoxyadenosyl radical, which is generated at the active site. The radical reacts directly with the substrate to catalyze a complex rearrangement reaction that includes two iterative hydrogen atom abstractions (which necessitates the regeneration of the radical following the first abstraction). C1' and C3' of the substrate, which are not inorporated into the product, are converted to formate and carbon monoxide, respectively [PMID 20886485]. The second enzyme, ThiD, is a simple kinase. It is a bifunctional enzyme, and can also phosphorylate 4-amino-2-methyl-5-pyrimidinemethanol, as a part of a thiamin salvage pathway (see thiamine salvage II) [PMID 14973012].
